Network: Mutation-inactivated FGF8 to RAS-ERK signaling pathway
KEGG network element N00876, Homo sapiens
Type: Variant

Definition
FGF8* // FGFR1 -> GRB2 -> SOS -> RAS -> RAF -> MEK -> ERK

Steps
1) FGF8* has lost its interaction with FGFR1.
2) FGFR1 activates GRB2.
3) GRB2 activates SOS (SOS1, SOS2).
4) SOS activates RAS (HRAS, KRAS, NRAS).
5) RAS activates RAF (ARAF, BRAF, RAF1).
6) RAF activates MEK (MAP2K1, MAP2K2).
7) MEK activates ERK (MAPK1, MAPK3).

Variants
* 2253v1 (FGF8*)  FGF8 mutation

Genes
* FGF8; fibroblast growth factor 8 (GeneID 2253)
* FGFR1; fibroblast growth factor receptor 1 (GeneID 2260)
* GRB2; growth factor receptor bound protein 2 (GeneID 2885)
* SOS1; SOS Ras/Rac guanine nucleotide exchange factor 1 (GeneID 6654)
* SOS2; SOS Ras/Rho guanine nucleotide exchange factor 2 (GeneID 6655)
* HRAS; HRas proto-oncogene, GTPase (GeneID 3265)
* KRAS; KRAS proto-oncogene, GTPase (GeneID 3845)
* NRAS; NRAS proto-oncogene, GTPase (GeneID 4893)
* ARAF; A-Raf proto-oncogene, serine/threonine kinase (GeneID 369)
* BRAF; B-Raf proto-oncogene, serine/threonine kinase (GeneID 673)
* RAF1; Raf-1 proto-oncogene, serine/threonine kinase (GeneID 5894)
* MAP2K1; mitogen-activated protein kinase kinase 1 (GeneID 5604)
* MAP2K2; mitogen-activated protein kinase kinase 2 (GeneID 5605)
* MAPK1; mitogen-activated protein kinase 1 (GeneID 5594)
* MAPK3; mitogen-activated protein kinase 3 (GeneID 5595)

Network maps
* Hypogonadotropic hypogonadism (nt06361)

Diseases
* Hypogonadotropic hypogonadism (H00255)

References
* Miraoui H et al. Role of fibroblast growth factor (FGF) signaling in the neuroendocrine control of human reproduction. Mol Cell Endocrinol 346:37-43 (2011) doi:10.1016/j.mce.2011.05.042
* Trarbach EB et al. Nonsense mutations in FGF8 gene causing different degrees of human gonadotropin-releasing deficiency. J Clin Endocrinol Metab 95:3491-6 (2010) doi:10.1210/jc.2010-0176
